Reaction: a macrolide antibiotic [side 1] + H(+) [side 2] + ADP [side 2] + phosphate [side 2] = a macrolide antibiotic [side 2] + ATP [side 2] + H2O [side 2]
Mass and charge balanced. Transport between compartments.

The same reaction in each source database:
- MetaCyc: ATP [inside] + a macrolide antibiotic [inside] + H2O [inside] => ADP [inside] + a macrolide antibiotic [outside] + phosphate [inside] + H+ [inside]

Names: ABC-type xenobiotic transporter
EC numbers: 7.6.2.2 (ABC-type xenobiotic transporter)
Source identifiers: MetaCyc RXN-22384
MetaNetX MNXR193870
